MNXR146623: UDP-3-O-(3-hydroxymyristoyl)glucosamine N-acyltransferase

Reaction: UDP-3-O-[(3R)-3-hydroxytetradecanoyl]-alpha-D-glucosamine (MNXM1364403) + O-(S-3R-hydroxytetradecanoylpantetheine-4'-phosphoryl)-L-serine residue (MNXM728566) = H(+) (MNXM1) + UDP-2-N,3-O-bis[(3R)-3-hydroxytetradecanoyl]-alpha-D-glucosamine (MNXM722355) + a soluble [acyl-carrier protein] (MNXM740695)
Mass and charge balanced.
Compounds:
- UDP-3-O-[(3R)-3-hydroxytetradecanoyl]-alpha-D-glucosamine (MNXM1364403; chebi:71573), C29H50N3O18P2, charge -1, SMILES CCCCCCCCCCC[C@@H](O)CC(=O)O[C@@H]1[C@@H]([NH3+])[C@@H](OP(=O)([O-])OP(=O)([O-])OC[C@H]2O[C@@H](N3C=CC(=O)NC3=O)[C@H](O)[C@@H]2O)O[C@H](CO)[C@H]1O
- O-(S-3R-hydroxytetradecanoylpantetheine-4'-phosphoryl)-L-serine residue (MNXM728566; chebi:78474), C28H51N3O10PS*2, charge -1, SMILES [*]N[C@@H](COP(=O)([O-])OCC(C)(C)[C@@H](O)C(=O)NCCC(=O)NCCSC(=O)C[C@H](O)CCCCCCCCCCC)C([*])=O
- H(+) (MNXM1; mnx:PROTON), H, charge 1, SMILES [H+]
- UDP-2-N,3-O-bis[(3R)-3-hydroxytetradecanoyl]-alpha-D-glucosamine (MNXM722355; chebi:78847), C43H75N3O20P2, charge -2, SMILES CCCCCCCCCCC[C@@H](O)CC(=O)N[C@H]1[C@@H](OP(=O)([O-])OP(=O)([O-])OC[C@H]2O[C@@H](N3C=CC(=O)NC3=O)[C@H](O)[C@@H]2O)O[C@H](CO)[C@@H](O)[C@@H]1OC(=O)C[C@H](O)CCCCCCCCCCC
- a soluble [acyl-carrier protein] (MNXM740695; metacycM:ACP), C14H25N3O8PS*2, charge -1, SMILES [*]N[C@@H](COP(=O)([O-])OCC(C)(C)[C@@H](O)C(=O)NCCC(=O)NCCS)C([*])=O
EC numbers: 2.3.1.191 (UDP-3-O-(3-hydroxymyristoyl)glucosamine N-acyltransferase)

The same reaction in each source database:
- MetaCyc UDPHYDROXYMYRGLUCOSAMNACETYLTRANS-RXN: a (3R)-3-hydroxytetradecanoyl-[acp] + UDP-3-O-[(3R)-3-hydroxymyristoyl]-alpha-D-glucosamine => UDP-2-N,3-O-bis[(3R)-3-hydroxytetradecanoyl]-alpha-D-glucosamine + a soluble [acyl-carrier protein] + H+
